Tumor immune microenvironment in cholangiocarcinoma
Biomarkers and Management of Cholangiocarcinoma: Unveiling New Horizons for Precision Therapy. Naoshi Nishida, et al. Cancers (Basel). 2025 Apr;17(7). PMC11987923, F3

Schematic representation of the tumor immune microenvironment in cholangiocarcinoma. Several studies have classified the tumor microenvironment (TME) of cholangiocarcinoma (CCA). The red up arrows represent “activation” of the signal, and the blue down arrows show “inactivation”. In general, inflamed tumors exhibit the activation of anti-tumor immune responses, including interferon-gamma (IFN-γ) signaling, antigen presentation, and IL-6/JAK/STAT signaling. In such cases, immune checkpoint inhibitors (ICIs) may be effective (a). Conversely, a subset of CCA tumors displays an altered immune response characterized by increased TGF-β signaling, angiogenesis, and activation of hepatic stellate cells (b). In these tumors, various mesenchymal reactions—such as neovascularization, fibrosis, and epithelial–mesenchymal transition (EMT)—are induced, leading to restricted T cell infiltration. Additionally, the activation of TGF-β, vascular endothelial growth factor (VEGF), and Notch signaling promotes the infiltration of M2 macrophages and regulatory T cells (Tregs). In tumors lacking infiltrating immune cells, anti-tumor immune responses are largely absent, rendering ICIs potentially ineffective (c). The activation of the Wnt/β-catenin signaling pathway may contribute to this form of immune evasion

Candidate Homo sapiens genes, from OCR of the figure and alias matching: KRAS, TP53, APC, FGFR2
